A KEGG ortholog group

Name of this ortholog: O-antigen polymerase
KEGG ortholog K26859
Symbol: rfc
EC: 2.4.99.27
